UDP-N-acetyl-alpha-D-glucosamine biosynthesis in Vibrio cholerae serotype O1 (strain M66-2)

Class: Nucleotide-sugar biosynthesis

Sub-pathway: N-acetyl-alpha-D-glucosamine 1-phosphate from alpha-D-glucosamine 6-phosphate (route II)
Step 2 of 2: Bifunctional protein GlmU, gene glmU (VCM66_2682), UniProt C3LSI7, EC 2.7.7.23, 2.3.1.157
  alpha-D-glucosamine 1-phosphate + acetyl-CoA = N-acetyl-alpha-D-glucosamine 1-phosphate + CoA + H(+) [RHEA:13725]
  N-acetyl-alpha-D-glucosamine 1-phosphate + UTP + H(+) = UDP-N-acetyl-alpha-D-glucosamine + diphosphate [RHEA:13509]
  Cofactors: Mg(2+)
  Location: Cytoplasm
  Function: Catalyzes the last two sequential reactions in the de novo biosynthetic pathway for UDP-N-acetylglucosamine (UDP-GlcNAc). The C-terminal domain catalyzes the transfer of acetyl group from acetyl coenzyme A to glucosamine-1-phosphate (GlcN-1-P) to produce N-acetylglucosamine-1-phosphate (GlcNAc-1-P), which is converted into UDP-GlcNAc by the transfer of uridine 5-monophosphate (from uridine 5-triphosphate), a reaction catalyzed by the N-terminal domain.
  Evidence for the pathway: by sequence model

Sub-pathway: UDP-N-acetyl-alpha-D-glucosamine from N-acetyl-alpha-D-glucosamine 1-phosphate
Step 1 of 1: Bifunctional protein GlmU, gene glmU (VCM66_2682), UniProt C3LSI7, EC 2.7.7.23, 2.3.1.157
  alpha-D-glucosamine 1-phosphate + acetyl-CoA = N-acetyl-alpha-D-glucosamine 1-phosphate + CoA + H(+) [RHEA:13725]
  N-acetyl-alpha-D-glucosamine 1-phosphate + UTP + H(+) = UDP-N-acetyl-alpha-D-glucosamine + diphosphate [RHEA:13509]
  Cofactors: Mg(2+)
  Location: Cytoplasm
  Function: Catalyzes the last two sequential reactions in the de novo biosynthetic pathway for UDP-N-acetylglucosamine (UDP-GlcNAc). The C-terminal domain catalyzes the transfer of acetyl group from acetyl coenzyme A to glucosamine-1-phosphate (GlcN-1-P) to produce N-acetylglucosamine-1-phosphate (GlcNAc-1-P), which is converted into UDP-GlcNAc by the transfer of uridine 5-monophosphate (from uridine 5-triphosphate), a reaction catalyzed by the N-terminal domain.
  Evidence for the pathway: by sequence model
